EC 3.4.24.B20: FtsH protease (BRENDA) (part 1 of 3)

Protein:
- Pisum sativum, Spinacia oleracea, Arabidopsis thaliana, Escherichia coli, Synechocystis sp., Nicotiana tabacum, Thalassiosira pseudonana, Plasmodium falciparum [Lindahl 1996, Lindahl 2000, Ostersetzer 1997, Adam 2006, Yoshioka 2006, Yu 2004, Zaltsman 2005b, Chen 2006, Sinvany-Villalobo 2004, Zelisko 2005, Obrist 2009, Bandyopadhyay 2010, Liu 2010, Ayuso-Tejedor 2010, Yamamoto 2008, Yoshioka 2010, Yoshioka 2011, Kato 2012, Adam 2011, Rodrigues 2011, Campbell 2013, Wagner 2012, Zhang 2014, Tanveer 2013]
- FtsH subunits are encoded by type-A (FtsH1 and FtsH5) and type-B (FtsH2 and FtsH8) genes; Arabidopsis thaliana [Zhang 2009]
- PCC 6803; Synechocystis sp. [Nixon 2005]
- PCC 6803; strain PCC 6803; Synechocystis sp. [Komenda 2006]
- apple proliferation phytoplasma; Candidatus Phytoplasma mali [Seemueller 2013]
- ecotype C24; Arabidopsis thaliana [Shen 2007]
- ecotype Col; Arabidopsis thaliana [Zhang 2010]
- enzyme belongs to the AAA protease family; Arabidopsis thaliana [Langer 2001]
- four FtsH-like genes; Synechocystis sp. [Liu 2010]
- ftsH gene; Escherichia coli [Narberhaus 2009]
- gene ftsH; Bacillus subtilis, Mycobacterium tuberculosis, Mycobacterium tuberculosis H37Rv [Le 2009, Kiran 2009]
- genes slr0228, sll1463, slr1390, and slr1640; Synechocystis sp. [Yamamoto 2008]
- strain PCC 6803; Synechocystis sp. [Zhang 2007, Komenda 2007]
- strains SS120 and MIT9313, representing two ecotypes belonging to the low-light-adapted ecotype subclades II and IV, respectively; Prochlorococcus marinus [Gomez-Baena 2009]
- CHLRE_12g485800v5 (A8IL08) (isoform FtsH1); Chlamydomonas reinhardtii [Malnoe 2014]
- ftsH (O67077); Aquifex aeolicus [Vostrukhina 2015, Uthoff 2018]
- ftsH (P0AAI3); Escherichia coli [Yamamoto 2008]
- ftsH (Q9WZ49); Thermotoga maritima, Thermotoga maritima DSM 3109 [Ruer 2018]
- FTSH1 (Q39102); Arabidopsis thaliana [Lindahl 1996]
- FTSH1 (Q39102) (enzyme belongs to the AAA family of proteins, i.e. ATPases associated with diverse cellular activities); Arabidopsis thaliana [Chen 2000]
- ftsH1 (Q7V1V9), ftsH2 (Q7V362) (Q7V1V9 i.e. isoform FtsH1, and Q7V362, i.e. isoform Ftsh2, predominantly expressed isoforms); Prochlorococcus marinus subsp. pastoris, Prochlorococcus marinus subsp. pastoris MED4 [Bonisteel 2018]
- FTSH11 (Q9FGM0); Arabidopsis thaliana [Adam 2019]
- FTSH11 (Q9FGM0) (isoform Ftsh11); Arabidopsis thaliana [Chen 2018]
- FTSH2 (O80860); Arabidopsis thaliana [Boeckmann 2003]
- FTSH2 (O80860) (isoform FtsH2); Arabidopsis thaliana [Wang 2016]
- FTSH2 (O80860), FTSH1 (Q39102), FTSH8 (Q8W585), FTSH5 (Q9FH02) (FTSH1 (Q39102): cell division protease ftsH homolog 1, chloroplast precursor); Arabidopsis thaliana [Zaltsman 2005a]
- FTSH2 (O80860), FTSH4 (O80983), FTSH6 (Q1PDW5), FTSH1 (Q39102), FTSH3 (Q84WU8), FTSH10 (Q8VZI8), FTSH8 (Q8W585), FTSH11 (Q9FGM0), FTSH5 (Q9FH02), FTSH9 (Q9FIM2), FTSH12 (Q9SAJ3), FTSH7 (Q9SD67) (FTSH2 (O80860): FtsH2 or VAR2; 12 FtsH genes; FTSH4 (O80983): FtsH4; 12 FtsH genes; FTSH6 (Q1PDW5): FtsH6; 12 FtsH genes; FTSH1 (Q39102): FtsH1; 12 FtsH genes; FTSH3 (Q84WU8): FtsH3; 12 FtsH genes; FTSH10 (Q8VZI8): FtsH10 or FtsHA; 12 FtsH genes; FTSH8 (Q8W585): FtsH8; 12 FtsH genes; FTSH11 (Q9FGM0): FtsH11 or FtsHB; 12 FtsH genes; FTSH5 (Q9FH02): FtsH5 or VAR1; 12 FtsH genes; FTSH9 (Q9FIM2): FtsH9; 12 FtsH genes; FTSH12 (Q9SAJ3): FtsH12 or FtsHC; 12 FtsH genes; FTSH7 (Q9SD67): FtsH7; 12 FtsH genes); Arabidopsis thaliana [Yamamoto 2008]
- FTSH2 (O80860), FTSH4 (O80983), FTSH6 (Q1PDW5), FTSH1 (Q39102), FTSH3 (Q84WU8), FTSH10 (Q8VZI8), FTSH8 (Q8W585), FTSH11 (Q9FGM0), FTSH5 (Q9FH02), FTSH9 (Q9FIM2), FTSH12 (Q9SAJ3), FTSH7 (Q9SD67) (FTSH2 (O80860): gene AtFtsH2 or var2; gene var2 variations, different mutated alleles, overview; FTSH4 (O80983): gene AtFtsH4; gene AtFtsH4; FTSH6 (Q1PDW5): gene AtFtsH6; gene AtFtsH6; FTSH1 (Q39102): gene AtFtsH1; gene AtFtsH1; FTSH3 (Q84WU8): gene AtFtsH3; gene AtFtsH3; FTSH10 (Q8VZI8): gene AtFtsH10; gene AtFtsH10; FTSH8 (Q8W585): gene AtFtsH8; gene AtFtsH8; FTSH11 (Q9FGM0): gene AtFtsH11; gene AtFtsH11; FTSH5 (Q9FH02): gene AtFtsH5 or var1; gene AtFtsH5 or var1; FTSH9 (Q9FIM2): gene AtFtsH9; gene AtFtsH9; FTSH12 (Q9SAJ3): gene AtFtsH12; gene AtFtsH12; FTSH7 (Q9SD67): gene AtFtsH7; gene AtFtsH7); Arabidopsis thaliana [Liu 2010]
- FTSH2 (O80860), FTSH5 (Q9FH02) (FTSH2 (O80860): isoform FtsH2; FTSH5 (Q9FH02): isoform FtsH5); Arabidopsis thaliana [Moldavski 2012]
- ftsH2 (Q55700) (gene slr0228 or ftsH2); Synechocystis sp. [Komenda 2010]
- FtsH2A (B1P2H3), FtsH2B (B1P2H4) (FtsH2A (B1P2H3): ZmFtsH2A; FtsH2B (B1P2H4): ZmFtsH2B); Zea mays, Zea mays DH4866 [Yue 2010]
- ftsH3 (P72991), ftsH1 (P73179), ftsH4 (P73437), ftsH2 (Q55700); Synechocystis sp. [Krynicka 2014, Sacharz 2015]
- ftsH3 (Q7V8H0) (isoform FtsH3, predominantly expressed); Prochlorococcus marinus, Prochlorococcus marinus MIT 9313 [Bonisteel 2018]
- LeftsH6 (Q4W5U8); Solanum lycopersicum [Sun 2006]

Reaction and mechanism:
- degradative cleavage of proteins (specific for chloroplastic membrane proteins); Arabidopsis thaliana [Langer 2001]

Natural substrates and products:
- FtsH is complexed with HflCK; Escherichia coli [Yamamoto 2008]
- fully unfolded states of proteins are the general substrates of FtsH, FtsH substrates can be either tagged proteins or proteins of low stability, substrate recognition and substrate specificity, overview; Escherichia coli [Ayuso-Tejedor 2010]
- the AtFtsH6 isoform degrades the light-harvesting complex of PSII, LHCII, under conditions of high light and senescence; Arabidopsis thaliana [Liu 2010]
- the D1 processing mutants, D1-S345P and DELTACtpA, are unable to assemble a functional CaMn4 cluster; Synechocystis sp. [Komenda 2010]
- the D1 protein, a core subunit of the PSII reaction enter, is a substrate for FtsH protease; Arabidopsis thaliana [Zhang 2009]
- the six AAA domains bind and translocate proteins that are targeted for destruction in an ATP-dependent manner into the interior of the molecule, where the proteolytic sites are located and where substrate proteins are degraded in a processive manner; Escherichia coli [Liu 2010]
- 23 kDa fragment of photosystem II D1 protein + H2O -> ? (degradation, irreversibly damaged substrate by reactive oxygen species formed in the light); Pisum sativum [Lindahl 2000]
- Anabaena apoflavodoxin + H2O -> ? (FtsH degradation of 31 point mutants of Anabaena apoflavodoxin is inversely proportional to their conformational stabilities. FtsH degrades the apo form of Anabaena flavodoxin, but it is unable to hydrolyze the holo form, activities with fully and partly unfolded substrate protein, overview); Escherichia coli [Ayuso-Tejedor 2010]
- D1 protein + H2O -> ?; Spinacia oleracea, Chlamydomonas reinhardtii [Yoshioka 2010, Malnoe 2014]
- D1 protein + H2O -> ? (FtsH protease is responsible for the primary cleavage of the D1 protein under moderate heat stress conditions); Spinacia oleracea [Yoshioka 2006]
- D1 protein + H2O -> ? (substrate for isoform FtsH2); Synechocystis sp. [Sacharz 2015]
- damaged PSII D1 protein + H2O -> ?; Spinacia oleracea, Synechocystis sp., Escherichia coli, Arabidopsis thaliana [Yamamoto 2008]
- delta32 protein + H2O -> ?; Arabidopsis thaliana [Zhang 2010]
- Fur repressor protein + H2O -> ? (degraded by the FtsH1/FtsH3 complex); Synechocystis sp. [Krynicka 2014]
- lambdaCII + H2O -> ? (the key protein that influences the lysis/lysogeny decision of lambda by activating several phage promoters); Escherichia coli [Bandyopadhyay 2010]
- light-harvesting complex II + H2O -> ? (AtFtsH6 is involved in the degradation of the light-harvesting complex II during high-light acclimation and senescence); Arabidopsis thaliana [Zelisko 2005]
- photodamaged D1 protein + H2O -> ?; Nicotiana tabacum, Arabidopsis thaliana [Kato 2012, Zhang 2010, Adam 2011, Rodrigues 2011, Wagner 2012]
- photodamaged D1 protein + H2O -> ? (degradation, part of photosystem 2 repair); Synechocystis sp. [Komenda 2010]
- photodamaged D1 protein + H2O -> ? (product: the enzyme produces a 23000 Da N-terminal and a 9000 Da C-terminal fragment); Spinacia oleracea, Arabidopsis thaliana, Synechocystis sp. [Yoshioka 2011]
- photodamaged D2 protein + H2O -> ?; Arabidopsis thaliana [Adam 2011]
- Protein + H2O -> ? (FtsH (slr0228) plays an important role in controlling the removal of unassembled PSII subunits from the thylakoid membrane); Synechocystis sp. [Komenda 2006]
- Protein + H2O -> ? (FtsH is involved in the degradation of unassembled proteins, the repair of photosystem II from photoinhibition, and the formation of thylakoids); Arabidopsis thaliana [Zaltsman 2005b]
- Protein + H2O -> ? (FtsH mediates repair of the photosystem II complex in response to light stress); Synechocystis sp. [Nixon 2005]
- Protein + H2O -> ? (FtsH11 protease plays a critical role in Arabidopsis thermotolerance. FtsH11 constitutively protects the photosynthesis apparatus from the damage caused by elevated temperatures); Arabidopsis thaliana [Chen 2006]
- Protein + H2O -> ? (thylakoid FtsH protease is involved in the degradation of unassembled proteins, and in the turnover of the D1 protein of the PSII reaction center in the context of its repair from photoinhibition. FtsH proteases are involved in the formation of thylakoids); Arabidopsis thaliana [Adam 2006]
- protein + H2O -> peptides (degradation of membrane proteins, essentially required as a membrane-integrated quality control); Arabidopsis thaliana [Langer 2001]
- protein + H2O -> peptides (degradation of unassembled proteins, apoproteins lacking their prostethic groups or pigments, photo-or otherwise damaged proteins, and of developmentally or environmentally regulated proteins); Pisum sativum [Lindahl 1996]
- protein + H2O -> peptides (degradation of unassembled proteins, apoproteins lacking their prosthetic groups or pigments, photo- or otherwise damaged proteins, and of developmentally or environmentally regulated proteins); Spinacia oleracea, Arabidopsis thaliana [Lindahl 1996]
- protein + H2O -> peptides (enzyme is involved in chloroplast biogenesis); Arabidopsis thaliana [Chen 2000]
- protein D1 + H2O -> ? (FtsH (slr0228) is required for selective D1 turnover during photosystem II repair); Synechocystis sp. [Komenda 2006]
- protein D2 + H2O -> ?; Synechocystis sp. [Nixon 2005]
- proteins + H2O -> peptides; Arabidopsis thaliana [Boeckmann 2003]
- PsbA protein + H2O -> ?; Thalassiosira pseudonana [Campbell 2013]
- Rieske FeS protein + H2O -> ? (degradation of membrane protein, essentially required as a membrane-integrated quality control); Arabidopsis thaliana [Langer 2001]
- RpoH + H2O -> ? (RpoH is rapidly degraded by chaperone-mediated FtsH-dependent proteolysis); Escherichia coli [Obrist 2009]
- Spo0E + H2O -> ? (the Spo0E phosphatase is distinguished from the YisI and YnzD phosphatases by a C-terminal extension of about 25 amino acids, the C-terminal region of Spo0E confers target specificity to FtsH); Bacillus subtilis [Le 2009]
- unassembled cytochrome b6f complex + H2O -> ?; Pisum sativum [Ostersetzer 1997]

Substrates and products:
- complex substrate recognition mechanisms, detailed overview. The ATPase domain forms the entrance to the central pore of FtsH with a diameter of about 15 A, a conserved Phe at position 228 of the pore is crucial for substrate binding. Substrates are pulled through the narrow gate and into the following protease domain using the energy of ATP hydrolysis for unfolding and translocation of the proteins. FtsH has only weak unfolding activity and is not able to degrade tightly folded model substrate proteins like GFP or DHFR; Escherichia coli [Narberhaus 2009]
- mutational substrate analysis, structure-function anaylsis, modelling, overview; Escherichia coli [Obrist 2009]
- neither phosphatases YisI nor YnzD, homologues of Spo0E, are substrates of FtsH; Bacillus subtilis [Le 2009]
- no activity with GST and bovine serum albumin; Pisum sativum [Lindahl 2000]
- 23 kDa fragment of photosystem II D1 protein + H2O -> ? (irreversibly damaged substrate by reactive oxygen species formed in the light); Pisum sativum [Lindahl 2000]
- alpha-casein + H2O ATP is required for the reaction. The enzyme is unable to degrade the substrate in the presence of AMPPNP; products: (not stated); Plasmodium falciparum [Tanveer 2013]
- Anabaena apoflavodoxin + H2O -> ? (FtsH degradation of 31 point mutants of Anabaena apoflavodoxin from Anabaena PCC 7119 is inversely proportional to their conformational stabilities. FtsH degrades the apo form of Anabaena flavodoxin, but it is unable to hydrolyze the holo form); Escherichia coli [Ayuso-Tejedor 2010]
- beta-casein + H2O -> ?; Pisum sativum [Lindahl 2000]
- casein + H2O -> ?; Aquifex aeolicus [Vostrukhina 2015]
- D1 protein + H2O -> ?; Spinacia oleracea [Yoshioka 2006]
- EX1 + H2O -> ? (substrate chloroplast protein EXECUTER1, involved in signaling by singlet oxygen); Arabidopsis thaliana [Wang 2016]
- H+-ATPase F0alpha + H2O -> ? (membrane substrate of FtsH); Escherichia coli [Narberhaus 2009]
- lambdaCII + H2O -> ?; Escherichia coli [Bandyopadhyay 2010]
- LpxC + H2O -> ? (cytosolic substrate of FtsH); Escherichia coli [Narberhaus 2009]
- photodamaged D1 protein + H2O -> ? (degradation); Synechocystis sp. [Komenda 2010]
- photosystem II reaction center subunit D1 + H2O -> ?; Synechocystis sp. [Komenda 2007]
- protein + H2O -> peptides; Spinacia oleracea, Pisum sativum, Arabidopsis thaliana [Lindahl 1996, Ostersetzer 1997, Chen 2000]
- protein + H2O -> peptides (unfoldase activity might be a common property of ATP-dependent proteases); Arabidopsis thaliana [Langer 2001]
- protein D1 + H2O -> ?; Synechocystis sp. [Zhang 2007]
- protein lambdaCII + H2O -> ?; Arabidopsis thaliana [Chen 2006]
- protein sigma32 + H2O -> ?; Arabidopsis thaliana [Chen 2006]
- reaction center D1 protein + H2O -> 23-kDa N-terminal fragments of reaction center D1 protein; Spinacia oleracea [Yoshioka 2006]
- RpoH + H2O -> ? (several RpoH residues critical for degradation are located in the highly conserved region 2.1. The double mutation A131E/K134V significantly stabilizes RpoH against degradation by the FtsH protease, while the single-point mutations at these positions only show a slight effect on RpoH stability. A minimal RpoH variant composed of residues L37-G147, including region 2.1 and C, is a sufficient FtsH substrate. Region 2.1 and region C might serve as interaction surfaces for FtsH-mediated degradation); Escherichia coli [Obrist 2009]
- sigma32 + H2O -> ? (substrate from Escherichia coli); Escherichia coli [Bandyopadhyay 2010]
- Spo0E + H2O -> ?; Bacillus subtilis [Le 2009]
- subunit SecY of the SecAEG translocase + H2O -> ? (membrane substrate of FtsH); Escherichia coli [Narberhaus 2009]
- unassembled Rieske FeS protein + H2O -> ? (recombinant wild-type protein and mutant C162S, recombinant protein substrate is imported in vitro into intact Pisum sativum chloroplasts); Pisum sativum [Ostersetzer 1997]
- YccA + H2O -> ? (membrane substrate of FtsH); Escherichia coli [Narberhaus 2009]

Cofactors:
- no activity with ATP-gamma-S; Pisum sativum [Lindahl 2000]
- no cofactor required; Pisum sativum [Ostersetzer 1997]
- ATP; Nicotiana tabacum, Arabidopsis thaliana, Aquifex aeolicus, Thalassiosira pseudonana, Chlamydomonas reinhardtii [Kato 2012, Adam 2011, Rodrigues 2011, Vostrukhina 2015, Campbell 2013, Wagner 2012, Malnoe 2014, Moldavski 2012]
- ATP (ATP binding is not necessary for enzyme assembly, enzyme contains conserved Walker-type ATPase domain of approximately 230 amino acids, dependent on); Arabidopsis thaliana [Langer 2001]
- ATP (contains 2 putative ATP-binding sites); Arabidopsis thaliana [Chen 2000]
- ATP (contains ATP-binding site); Spinacia oleracea, Pisum sativum, Arabidopsis thaliana [Lindahl 1996]
- ATP (dependent on); Pisum sativum, Zea mays, Spinacia oleracea, Arabidopsis thaliana, Synechocystis sp., Candidatus Phytoplasma mali [Lindahl 2000, Yue 2010, Yoshioka 2010, Yoshioka 2011, Zhang 2010, Seemueller 2013]
- ATP required for activity; Plasmodium falciparum [Tanveer 2013]

Metals and ions:
- Mg2+ cannot substitute for the required divalent cations; Pisum sativum [Lindahl 2000]
- metalloprotease; Zea mays [Yue 2010]
- Mg2+ (required); Escherichia coli [Bandyopadhyay 2010, Ayuso-Tejedor 2010]
- Zn2+ (a metalloprotease); Bacillus subtilis [Le 2009]
- Zn2+ (contains zinc); Aquifex aeolicus, Candidatus Phytoplasma mali [Vostrukhina 2015, Seemueller 2013]
- Zn2+ (contains zinc-binding site); Spinacia oleracea, Pisum sativum, Arabidopsis thaliana [Lindahl 1996]
- Zn2+ (dependent on); Arabidopsis thaliana, Pisum sativum, Spinacia oleracea, Synechocystis sp. [Langer 2001, Lindahl 2000, Zelisko 2005, Yamamoto 2008, Yoshioka 2010, Yoshioka 2011, Zhang 2010, Moldavski 2012]
- Zn2+ (dependent on, zinc metallopeptidase); Escherichia coli [Yamamoto 2008]
- Zn2+ (dependent on. FtsH is a metalloprotease and the protease domain contains the zinc-coordinating HEXXH motif); Escherichia coli [Narberhaus 2009]
- Zn2+ (required); Pisum sativum, Escherichia coli, Synechocystis sp., Arabidopsis thaliana [Ostersetzer 1997, Bandyopadhyay 2010, Liu 2010, Ayuso-Tejedor 2010]
- Zn2+ (required for proteolysis); Arabidopsis thaliana [Wagner 2012]
- Zn2+ (required, Var2 contains a Zn-binding site, HEXXH, in their protease domain); Arabidopsis thaliana [Liu 2010]
- Zn2+ (the stimulating effect of Zn2+ is maximum at 0.15 mM); Spinacia oleracea [Yoshioka 2006]
- Zn2+ dependen on; Plasmodium falciparum [Tanveer 2013]

Activators (+):
- inducible by light; Pisum sativum [Lindahl 2000]
- light inducible expression; Pisum sativum [Lindahl 1996]
- strong stimulation by light; Pisum sativum [Ostersetzer 1997]
- 2-mercaptoethanol; Escherichia coli [Bandyopadhyay 2010]
- ATP (dependent on); Escherichia coli, Synechocystis sp., Arabidopsis thaliana, Bacillus subtilis, Spinacia oleracea [Liu 2010, Le 2009, Yamamoto 2008, Zhang 2009]
- ATP (dependent on, Var2 contains an ATP-binding site, the second region of homology or SRH domain); Arabidopsis thaliana [Liu 2010]
- ATP (dependent on, the C-terminus comprise the cytoplasmic ATPase and protease domain. The ATPase domain contains the Walker A/B motifs and the second region of homology responsible for the binding and hydrolysis of ATP); Escherichia coli [Narberhaus 2009]

References:
[Boeckmann 2003] Boeckmann, B.; Bairoch, A.; Apweiler, R.; Blatter, M.C.; Estreicher, A.; Gasteiger, E.; Martin M.J.; Michoud, K.; O'Donovan, C.; Phan, I.; Pilbout, S.; Schneider, M. The SWISS-PROT protein knowledgebase and its supplement TrEMBL (2003), Nucleic Acids Res., 31, 365-370.
[Langer 2001] Langer, T.; Kaser, M.; Klanner, C.; Leonhard, K. AAA proteases of mitochondria: quality control of membrane proteins and regulatory functions during mitochondrial biogenesis (2001), Biochem. Soc. Trans., 29, 431-436.
[Lindahl 1996] Lindahl, M.; Tabak, S.; Cseke, L.; Pichersky, E.; Andersson, B.; Adam, Z. Identification, characterization, and molecular cloning of a homologue of the bacterial FtsH protease in chloroplasts of higher plants (1996), J. Biol. Chem., 271, 29329-29334.
[Lindahl 2000] Lindahl, M.; Spetea, C.; Hundal, T.; Oppenheim, A.B.; Adam, Z.; Andersson, B. The thylakoid FtsH protease plays a role in the light-induced turnover of the photosystem II D1 protein (2000), Plant Cell, 12, 419-431.
[Ostersetzer 1997] Ostersetzer, O.; Adam, Z. Light-stimulated degradation of an unassembled Rieske FeS protein by a thylakoid-bound protease: the possible role of the FtsH protease (1997), Plant Cell, 9, 957-965.
[Chen 2000] Chen, M.; Choi, Y.; Voytas, D.F.; Rodermel, S. Mutations in the Arabidopsis VAR2 locus cause leaf variegation due to the loss of a chloroplast FtsH protease (2000), Plant J., 22, 303-313.
[Adam 2006] Adam, Z.; Rudella, A.; van Wijk, K.J. Recent advances in the study of Clp, FtsH and other proteases located in chloroplasts (2006), Curr. Opin. Plant Biol., 9, 234-240.
[Komenda 2006] Komenda, J.; Barker, M.; Kuvikova, S.; de Vries, R.; Mullineaux, C.W.; Tichy, M.; Nixon, P.J. The FtsH protease slr0228 is important for quality control of photosystem II in the thylakoid membrane of Synechocystis sp. PCC 6803 (2006), J. Biol. Chem., 281, 1145-1151.
[Yoshioka 2006] Yoshioka, M.; Uchida, S.; Mori, H.; Komayama, K.; Ohira, S.; Morita, N.; Nakanishi, T.; Yamamoto, Y. Quality control of photosystem II. Cleavage of reaction center D1 protein in spinach thylakoids by FtsH protease under moderate heat stress (2006), J. Biol. Chem., 281, 21660-21669.
[Nixon 2005] Nixon, P.J.; Barker, M.; Boehm, M.; de Vries, R.; Komenda, J. FtsH-mediated repair of the photosystem II complex in response to light stress (2005), J. Exp. Bot., 56, 357-363.
[Zaltsman 2005a] Zaltsman, A.; Ori, N.; Adam, Z. Two types of FtsH protease subunits are required for chloroplast biogenesis and photosystem II repair in Arabidopsis (2005), Plant Cell, 17, 2782-2790.
[Yu 2004] Yu, F.; Park, S.; Rodermel, S.R. The Arabidopsis FtsH metalloprotease gene family: interchangeability of subunits in chloroplast oligomeric complexes (2004), Plant J., 37, 864-876.
[Zaltsman 2005b] Zaltsman, A.; Feder, A.; Adam, Z. Developmental and light effects on the accumulation of FtsH protease in Arabidopsis chloroplasts--implications for thylakoid formation and photosystem II maintenance (2005), Plant J., 42, 609-617.
[Chen 2006] Chen, J.; Burke, J.J.; Velten, J.; Xin, Z. FtsH11 protease plays a critical role in Arabidopsis thermotolerance (2006), Plant J., 48, 73-84.
[Sinvany-Villalobo 2004] Sinvany-Villalobo, G.; Davydov, O.; Ben-Ari, G.; Zaltsman, A.; Raskind, A.; Adam, Z. Expression in multigene families. Analysis of chloroplast and mitochondrial proteases (2004), Plant Physiol., 135, 1336-1345.
[Zelisko 2005] Zelisko, A.; Garcia-Lorenzo, M.; Jackowski, G.; Jansson, S.; Funk, C. AtFtsH6 is involved in the degradation of the light-harvesting complex II during high-light acclimation and senescence (2005), Proc. Natl. Acad. Sci. USA, 102, 13699-13704.
[Zhang 2007] Zhang, P.; Sicora, C.I.; Vorontsova, N.; Allahverdiyeva, Y.; Battchikova, N.; Nixon, P.J.; Aro, E.M. FtsH protease is required for induction of inorganic carbon acquisition complexes in Synechocystis sp. PCC 6803 (2007), Mol. Microbiol., 65, 728-740.
[Komenda 2007] Komenda, J.; Tichy, M.; Prasil, O.; Knoppova, J.; Kuvikova, S.; de Vries, R.; Nixon, P.J. The exposed N-terminal tail of the D1 subunit is required for rapid D1 degradation during photosystem II repair in Synechocystis sp PCC 6803 (2007), Plant Cell, 19, 2839-2854.
[Shen 2007] Shen, G.; Adam, Z.; Zhang, H. The E3 ligase AtCHIP ubiquitylates FtsH1, a component of the chloroplast FtsH protease, and affects protein degradation in chloroplasts (2007), Plant J., 52, 309-321.
[Sun 2006] Sun, A.; Yi, S.; Yang, J.; Zhao, C.; Liu, J. Identification and characterization of a heat-inducible ftsH gene from tomato (Lycopersicon esculentum Mill.) (2006), Plant Sci., 170, 551-562.
[Obrist 2009] Obrist, M.; Langklotz, S.; Milek, S.; Fuehrer, F.; Narberhaus, F. Region C of the Escherichia coli heat shock sigma factor RpoH (sigma 32) contains a turnover element for proteolysis by the FtsH protease (2009), FEMS Microbiol. Lett., 290, 199-208.
[Bandyopadhyay 2010] Bandyopadhyay, K.; Parua, P.K.; Datta, A.B.; Parrack, P. Escherichia coli HflK and HflC can individually inhibit the HflB (FtsH)-mediated proteolysis of lambdaCII in vitro (2010), Arch. Biochem. Biophys., 501, 239-243.
[Komenda 2010] Komenda, J.; Knoppova, J.; Krynicka, V.; Nixon, P.J.; Tichy, M. Role of FtsH2 in the repair of photosystem II in mutants of the cyanobacterium Synechocystis PCC 6803 with impaired assembly or stability of the CaMn4 cluster (2010), Biochim. Biophys. Acta, 1797, 566-575.
[Liu 2010] Liu, X.; Yu, F.; Rodermel, S. Arabidopsis chloroplast FtsH, var2 and suppressors of var2 leaf variegation: a review (2010), J. Integr. Plant Biol., 52, 750-761.
[Ayuso-Tejedor 2010] Ayuso-Tejedor, S.; Nishikori, S.; Okuno, T.; Ogura, T.; Sancho, J. FtsH cleavage of non-native conformations of proteins (2010), J. Struct. Biol., 171, 117-124.
[Le 2009] Le, A.T.; Schumann, W. The Spo0E phosphatase of Bacillus subtilis is a substrate of the FtsH metalloprotease (2009), Microbiology, 155, 1122-1132.
[Yue 2010] Yue, G.; Hu, X.; He, Y.; Yang, A.; Zhang, J. Identification and characterization of two members of the FtsH gene family in maize (Zea mays L.) (2010), Mol. Biol. Rep., 37, 855-863.
[Yamamoto 2008] Yamamoto, Y.; Aminaka, R.; Yoshioka, M.; Khatoon, M.; Komayama, K.; Takenaka, D.; Yamashita, A.; Nijo, N.; Inagawa, K.; Morita, N.; Sasaki, T.; Yamamoto, Y. Quality control of photosystem II: impact of light and heat stresses (2008), Photosynth. Res., 98, 589-608.
[Zhang 2009] Zhang, L.; Wei, Q.; Wu, W.; Cheng, Y.; Hu, G.; Hu, F.; Sun, Y.; Zhu, Y.; Sakamoto, W.; Huang, J. Activation of the heterotrimeric G protein alpha-subunit GPA1 suppresses the ftsh-mediated inhibition of chloroplast development in Arabidopsis (2009), Plant J., 58, 1041-1053.
[Gomez-Baena 2009] Gomez-Baena, G.; Rangel, O.A.; Lopez-Lozano, A.; Garcia-Fernandez, J.M.; Diez, J. Stress responses in Prochlorococcus MIT9313 vs. SS120 involve differential expression of genes encoding proteases ClpP, FtsH and Lon (2009), Res. Microbiol., 160, 567-575.
[Narberhaus 2009] Narberhaus, F.; Obrist, M.; Fuehrer, F.; Langklotz, S. Degradation of cytoplasmic substrates by FtsH, a membrane-anchored protease with many talents (2009), Res. Microbiol., 160, 652-659.
[Kiran 2009] Kiran, M.; Chauhan, A.; Dziedzic, R.; Maloney, E.; Mukherji, S.K.; Madiraju, M.; Rajagopalan, M. Mycobacterium tuberculosis ftsH expression in response to stress and viability (2009), Tuberculosis, 89 Suppl 1, S70-S73.
[Yoshioka 2010] Yoshioka, M.; Nakayama, Y.; Yoshida, M.; Ohashi, K.; Morita, N.; Kobayashi, H.; Yamamoto, Y. Quality control of photosystem II: FtsH hexamers are localized near photosystem II at grana for the swift repair of damage (2010), J. Biol. Chem., 285, 41972-41981.
[Yoshioka 2011] Yoshioka, M.; Yamamoto, Y. Quality control of Photosystem II: Where and how does the degradation of the D1 protein by FtsH proteases start under light stress? - Facts and hypotheses (2011), J. Photochem. Photobiol. B, 104, 229-235.
[Kato 2012] Kato, Y.; Kouso, T.; Sakamoto, W. Variegated tobacco leaves generated by chloroplast FtsH suppression: implication of FtsH function in the maintenance of thylakoid membranes (2012), Plant Cell Physiol., 53, 391-404.
[Zhang 2010] Zhang, D.; Kato, Y.; Zhang, L.; Fujimoto, M.; Tsutsumi, N.; Sodmergen, N.; Sakamoto, W. The FtsH protease heterocomplex in Arabidopsis: dispensability of type-B protease activity for proper chloroplast development (2010), Plant Cell, 22, 3710-3725.
[Adam 2011] Adam, Z.; Frottin, F.; Espagne, C.; Meinnel, T.; Giglione, C. Interplay between N-terminal methionine excision and FtsH protease is essential for normal chloroplast development and function in Arabidopsis (2011), Plant Cell, 23, 3745-3760.
[Rodrigues 2011] Rodrigues, R.A.; Silva-Filho, M.C.; Cline, K. FtsH2 and FtsH5: two homologous subunits use different integration mechanisms leading to the same thylakoid multimeric complex (2011), Plant J., 65, 600-609.
[Vostrukhina 2015] Vostrukhina, M.; Popov, A.; Brunstein, E.; Lanz, M.A.; Baumgartner, R.; Bieniossek, C.; Schacherl, M.; Baumann, U. The structure of Aquifex aeolicus FtsH in the ADP-bound state reveals a C2-symmetric hexamer (2015), Acta Crystallogr. Sect. D, 71, 1307-1318.
[Krynicka 2014] Krynicka, V.; Tichy, M.; Krafl, J.; Yu, J.; Ka?a, R.; Boehm, M.; Nixon, P.J.; Komenda, J. Two essential FtsH proteases control the level of the Fur repressor during iron deficiency in the cyanobacterium Synechocystis sp. PCC 6803 (2014), Mol. Microbiol., 94, 609-624.
[Sacharz 2015] Sacharz, J.; Bryan, S.J.; Yu, J.; Burroughs, N.J.; Spence, E.M.; Nixon, P.J.; Mullineaux, C.W. Sub-cellular location of FtsH proteases in the cyanobacterium Synechocystis sp. PCC 6803 suggests localised PSII repair zones in the thylakoid membranes (2015), Mol. Microbiol., 96, 448-462.
[Seemueller 2013] Seemueller, E.; Sule, S.; Kube, M.; Jelkmann, W.; Schneider, B. The AAA+ ATPases and HflB/FtsH proteases of Candidatus Phytoplasma mali: phylogenetic diversity, membrane topology, and relationship to strain virulence (2013), Mol. Plant Microbe Interact., 26, 367-376.
[Campbell 2013] Campbell, D.A.; Hossain, Z.; Cockshutt, A.M.; Zhaxybayeva, O.; Wu, H.; Li, G. Photosystem II protein clearance and FtsH function in the diatom Thalassiosira pseudonana (2013), Photosynth. Res., 115, 43-54.
[Wagner 2012] Wagner, R.; Aigner, H.; Funk, C. FtsH proteases located in the plant chloroplast (2012), Physiol. Plant., 145, 203-214.
[Malnoe 2014] Malnoe, A.; Wang, F.; Girard-Bascou, J.; Wollman, F.A.; de Vitry, C. Thylakoid FtsH protease contributes to photosystem II and cytochrome b6f remodeling in Chlamydomonas reinhardtii under stress conditions (2014), Plant Cell, 26, 373-390.
[Zhang 2014] Zhang, S.; Zhang, D.; Yang, C. AtFtsH4 perturbs the mitochondrial respiratory chain complexes and auxin homeostasis in Arabidopsis (2014), Plant Signal. Behav., 9, 1-4.
[Moldavski 2012] Moldavski, O.; Levin-Kravets, O.; Ziv, T.; Adam, Z.; Prag, G. The hetero-hexameric nature of a chloroplast AAA+ FtsH protease contributes to its thermodynamic stability (2012), PLoS ONE, 7, e36008.
[Tanveer 2013] Tanveer, A.; Allen, S.M.; Jackson, K.E.; Charan, M.; Ralph, S.A.; Habib, S. An FtsH protease is recruited to the mitochondrion of Plasmodium falciparum (2013), PLoS ONE, 8, e74408.
[Chen 2018] Chen, J.; Burke, J.J.; Xin, Z. Chlorophyll fluorescence analysis revealed essential roles of FtsH11 protease in regulation of the adaptive responses of photosynthetic systems to high temperature (2018), BMC Plant Biol., 18, 11 .
[Adam 2019] Adam, Z.; Aviv-Sharon, E.; Keren-Paz, A.; Naveh, L.; Rozenberg, M.; Savidor, A.; Chen, J. The chloroplast envelope protease FTSH11 - interaction with CPN60 and identification of potential substrates (2019), Front. Plant Sci., 10, 428 .
[Ruer 2018] Ruer, M.; Krainer, G.; Groeger, P.; Schlierf, M. ATPase and protease domain movements in the bacterial AAA+ protease FtsH are driven by thermal fluctuations (2018), J. Mol. Biol., 430, 4592-4602 .
[Uthoff 2018] Uthoff, M.; Baumann, U. Conformational flexibility of pore loop-1 gives insights into substrate translocation by the AAA+ protease FtsH (2018), J. Struct. Biol., 204, 199-206 .
[Bonisteel 2018] Bonisteel, E.; Turner, B.; Murphy, C.; Melanson, J.; Duff, N.; Beardsall, B.; Xu, K.; Campbell, D.; Cockshutt, A. Strain specific differences in rates of photosystem II repair in picocyanobacteria correlate to differences in FtsH protein levels and isoform expression patterns (2018), PLoS ONE, 13, e0209115 .
[Wang 2016] Wang, L.; Kim, C.; Xu, X.; Piskurewicz, U.; Dogra, V.; Singh, S.; Mahler, H.; Apel, K. Singlet oxygen- and EXECUTER1-mediated signaling is initiated in grana margins and depends on the protease FtsH2 (2016), Proc. Natl. Acad. Sci. USA, 113, E3792-E3800 .